# N(delta),N'(omega)-Dihydroxy-N(omega)-methyl-L-arginine + Oxygen <=> N(delta)-Hydroxy-N(omega)-methyl-N(omega)-nitroso-L-citrulline + H2O
KEGG reaction R12924

Equation
N(delta),N'(omega)-Dihydroxy-N(omega)-methyl-L-arginine + Oxygen <=> N(delta)-Hydroxy-N(omega)-methyl-N(omega)-nitroso-L-citrulline + H2O

Compounds
- H2O (C00001, H2O)
- Oxygen (C00007, O2)
- N(delta),N'(omega)-Dihydroxy-N(omega)-methyl-L-arginine (C22420)
- N(delta)-Hydroxy-N(omega)-methyl-N(omega)-nitroso-L-citrulline (C22422, C7H14N4O5)

Enzymes
- nitrosourea synthase (EC 1.14.13.250)

Comment
- the last step of three-step reaction (see R12921, R12922+R12923+R12924)

Cross-references
- RHEA: 69067
